Module M24: purine nucleobase metabolic process
Escherichia coli str. K-12 substr. MG1655, Abasy Atlas

Enriched processes: purine nucleobase metabolic process (GO:0006144, q = 4.2e-09); glyoxylate catabolic process (GO:0009436, q = 2.2e-05); allantoin assimilation pathway (GO:0009442, q = 8.0e-08); glycolate catabolic process (GO:0046296, q = 9.3e-05)
Method: natural decomposition of the regulatory network into locally independent modules

Genes:
- allA: ureidoglycolate lyase
- allB: allantoinase monomer
- allC: allantoate amidohydrolase monomer
- allD: ureidoglycolate dehydrogenase
- allE: S-ureidoglycine aminohydrolase
- allR: AllR DNA-binding transcriptional repressor
- allS: AllS transcriptional activator
- gcl: glyoxylate carboligase
- glxK: glycerate kinase II
- glxR: tartronate semialdehyde reductase 2
- hyi
- ybbW: YbbW NCS1 Transporter
- ybbY: predicted uracil/xanthine transporter
